# LEAF_TRICHOME

Organism: Arabidopsis thaliana
Source: PlantGSEA

PO:0006504 leaf trichome

Genes (75):
- IRX1 (cellulose synthase family protein)
- TT10 (Laccase/Diphenol oxidase family protein)
- AT1G02710 (glycine-rich protein)
- ECT1 (evolutionarily conserved C-terminal region 1)
- LAC1 (laccase 1)
- GSH2 (glutathione synthetase 2)
- SCAR2 (SCAR homolog 2)
- LAC3 (laccase 3)
- MYB119 (myb domain protein 119)
- MAPKKK7 (mitogen-activated protein kinase kinase kinase 7)
- TTG2 (WRKY family transcription factor family protein)
- EGL3 (basic helix-loop-helix (bHLH) DNA-binding superfamily protein)
- LAC2 (laccase 2)
- IRX12 (Laccase/Diphenol oxidase family protein)
- AT4G30830 (myosin-like protein (Protein of unknown function, DUF593))
- LAC17 (laccase 17)
- FAR6 (fatty acid reductase 6)
- MYB116 (myb domain protein 116)
- AT2G28680 (RmlC-like cupins superfamily protein)
- AT2G17845 (NAD(P)-binding Rossmann-fold superfamily protein)
- BIN4 (double-stranded DNA binding protein)
- AT2G22760 (basic helix-loop-helix (bHLH) DNA-binding superfamily protein)
- UGT84A2 (UDP-Glycosyltransferase superfamily protein)
- LACS1 (AMP-dependent synthetase and ligase family protein)
- CESA6 (cellulose synthase 6)
- GASA1 (GAST1 protein homolog 1)
- CESA4 (cellulose synthase A4)
- MLO3 (Seven transmembrane MLO family protein)
- STY2 (Lateral root primordium (LRP) protein-like protein)
- IRX3 (Cellulose synthase family protein)
- AGL16 (AGAMOUS-like 16)
- QQS (qua-quine starch)
- GL2 (HD-ZIP IV family of homeobox-leucine zipper protein with lipid-binding START domain-containing protein)
- LAC7 (laccase 7)
- PTB2 (polypyrimidine tract-binding protein 2)
- VLN1 (villin-like 1)
- CLE14 (CLAVATA3/ESR-RELATED 14)
- SGP2 (Ras-related small GTP-binding family protein)
- AT1G64820 (MATE efflux family protein)
- MYB98 (myb domain protein 98)
- E2F1 (E2F transcription factor 1)
- CESA1 (cellulose synthase 1)
- PTB1 (polypyrimidine tract-binding protein 1)
- KCS20 (3-ketoacyl-CoA synthase 20)
- PRS (Homeodomain-like superfamily protein)
- AT2G17940 (WEB family protein (DUF827))
- UPS2 (ureide permease 2)
- GL3 (basic helix-loop-helix (bHLH) DNA-binding superfamily protein)
- LAC11 (laccase 11)
- SVL1 (SHV3-like 1)
- AT1G21530 (AMP-dependent synthetase and ligase family protein)
- AGP19 (arabinogalactan protein 19)
- AT2G40250 (SGNH hydrolase-type esterase superfamily protein)
- EXPA10 (expansin A10)
- CEV1 (Cellulose synthase family protein)
- TCH3 (Calcium-binding EF hand family protein)
- PTR1 (peptide transporter 1)
- CESA5 (cellulose synthase 5)
- LAC10 (laccase 10)
- LAC14 (laccase 14)
- AT1G33930 (P-loop containing nucleoside triphosphate hydrolases superfamily protein)
- MYB23 (myb domain protein 23)
- KCS1 (3-ketoacyl-CoA synthase 1)
- CESA2 (cellulose synthase A2)
- AT2G21420 (IBR domain containing protein)
- AT1G53620 (uncharacterized protein)
- AT1G77405 (Pentatricopeptide repeat (PPR) superfamily protein)
- AT1G73560 (Bifunctional inhibitor/lipid-transfer protein/seed storage 2S albumin superfamily protein)
- KCS6 (3-ketoacyl-CoA synthase 6)
- CPR1 (F-box and associated interaction domains-containing protein)
- AT5G01050 (Laccase/Diphenol oxidase family protein)
- RHA2A (RING-H2 finger A2A)
- SUT2 (sucrose transporter 2)
- MT2A (metallothionein 2A)
- FBD1 (FBD-associated F-box protein)

Collection: other
